Propanoate degradation in Corynebacterium diphtheriae (strain ATCC 700971 / NCTC 13129 / Biotype gravis)

Class: Organic acid metabolism

Member: Aconitate hydratase A, gene acn (DIP1283), UniProt Q6NH63, EC 4.2.1.3, 4.2.1.99
  citrate = D-threo-isocitrate [RHEA:10336]
  (2S,3R)-3-hydroxybutane-1,2,3-tricarboxylate = 2-methyl-cis-aconitate + H2O [RHEA:17941]
  Cofactors: [4Fe-4S] cluster
  Function: Involved in the catabolism of short chain fatty acids (SCFA) via the tricarboxylic acid (TCA)(acetyl degradation route) and probably via the 2-methylcitrate cycle I (propionate degradation route). Catalyzes the reversible isomerization of citrate to isocitrate via cis-aconitate. Could catalyze the hydration of 2-methyl-cis-aconitate to yield (2R,3S)-2-methylisocitrate. The apo form of AcnA functions as a RNA-binding regulatory protein.
  Evidence for the pathway: by similarity
